N,N-dihydroxy-L-leucine (cpd45825) in ModelSEED biochemistry

formula C6H12NO4, charge -1, mass 162.165; SMILES CC(C)C[C@@H](C(=O)[O-])N(O)O; InChIKey UBZLAKLDZOATNF-YFKPBYRVSA-M

MetaCyc CPD-22532

Formed in:
- O2 + Reduced flavin + N-hydroxy-L-leucine <=> H2O + H+ + Flavin + N,N-dihydroxy-L-leucine (rxn57591)
Consumed in:
- H+ + N,N-dihydroxy-L-leucine => H2O + CO2 + 3-Methylbutyraldehyde oxime (rxn60358)